SynGO synapse annotation of Dixdc1
Organism: Mus musculus
Type: Gene Ontology causal activity model
Rationale: Figure 4, S4B: Phosphorylation of DIXDC1 isoforms by MARK1 regulates neuronal morphology. "We also examined whether phosphorylation of DIXDC1 was important for its localization in dendrites and spines. Cultured cortical neurons showed co-localization of GFP-tagged hDIXDC1-WT (isoforms 1 and 2) with PSD95 in the dendritic spines (Figures 4G and 4H). However, the hDIXDC1-S592A and -S381A phospho-mutants both exhibited a decrease in PSD95 co-localization, indicating DIXDC1 localization to spines was disrupted (Figures 4G and 4H). These results strongly indicate that phosphorylation of both DIXDC1 isoforms is critical for cortical dendrite and synapse formation." Figure 5: Phosphorylation of DIXDC1 regulates cytoskeleton dynamics and spine growth. "We next explored whether phosphorylation of DIXDC1 regulates the actin cytoskeleton. We monitored actin dynamics in DIV2-3 hippocampal neurons due to the reliability for live imaging at this age and used Lifeact-GFP to monitor actin (Riedl et al., 2008, Riedl et al., 2010; Figures 5F and S6E; Movies S1, S2, S3, S4, and S5). Interestingly, we found that WT-DIXDC1 isoform 1, but not isoform 2, significantly alters F-actin retrograde speed (Figures 5F and 5G). Furthermore, both the hDIXDC1-S592A (isoform 1) and -S381A (isoform 2) mutants were different than their WT counterparts with respect to their impact on retrograde speed, suggesting the isoforms differentially regulate actin (Figures 5F and 5G). We also found the percentage of neurites with an intact growth cone was reduced in neurons expressing hDIXDC1-S592A (isoform 1) or hDIXDC1-S381A (isoform 2), indicating that MARK1 phosphorylation is required for actin integrity (Figure 5I). JPK treatment was found to increase spine density and reduce the number of thin spines in neurons expressing hDIXDC1-S592A isoform 1 or hDIXDC1-S381A isoform 2 to levels comparable to JPK-treated WT neurons (Figures S6C and S6D). This demonstrates that enhancing actin polymerization improves spine deficits caused by the phosphorylation mutations." authors conclude: "We discovered that MARK1, previously linked to ASDs, phosphorylates DIXDC1 to regulate dendrite and spine development through modulation of the cytoskeletal network in an isoform-specific manner.". Experimental description: M&M: "The Dixdc1 KO mouse was generated by the Knockout Mouse Phenotyping Consortium."

Annotated activities:
1. activity of Dixdc1 [RNAi, cell-based assay, confocal microscopy, knockout, over expression analysis: PMID 27829159]
   part of: modification of postsynaptic actin cytoskeleton (occurs in glutamatergic synapse (part of hippocampal formation)) [PMID 27829159]

2. activity of Dixdc1 [RNAi, cell-based assay, confocal microscopy, knockout, over expression analysis: PMID 27829159]
   part of: modification of postsynaptic actin cytoskeleton (occurs in glutamatergic synapse (part of cerebral cortex)) [PMID 27829159]

Gene products: Dixdc1